Pathway figure: Metabolic reprogramming of macrophages and its involvement in inflammatory diseases
Paper: Metabolic reprogramming of macrophages and its involvement in inflammatory diseases. Chunyu Guo, et al. EXCLI J. 2021;20:628-641. PMC8056050, Figure 1

Caption: . Metabolic reprogramming into M1 phenotype. Stimulation with LPS, INF-γ, or TNFα of macrophages favors a reprogramming toward the pro-inflammatory phenotype. One of the very first events is the TCA cycle halt resulting in the accumulation of citrate and succinate. The dysfunction of the TCA cycle activates a metabolic process known as the “Warburg effect.” The accumulation of succinate inhibits the succinate dehydrogenase (SDH) increasing the level of HIF-1α, a signaling molecule characteristic of the M1 phenotype. Inducible NO synthase, adenosine 5′-monophosphate-activated protein kinase (AMPK) pathway, ROS, and other pathways are also involved in this metabolic system. See text for details.
